# AT5G37710, alpha/beta-Hydrolases superfamily protein (Arabidopsis thaliana)

Lipid-related gene in the LIPID MAPS Proteome Database (LMP010538). Gene ID 833749. UniProt F4K8L2.

Synonyms: K12B20.160; K12B20_160
GO function: hydrolase activity (IEA)
GO process: lipid catabolic process (IEA)
GO component: plasma membrane (IDA)
Domains: Alpha/Beta hydrolase fold; Fungal lipase-like domain; Mono/diacylglycerol_lipase_N